Reaction: NADH (MNXM10) + (2S)-2-amino-3-oxo-4-(phosphonatooxy)butanoate(3-) (MNXM1979) + 2 H(+) (MNXM1) = 4-(phosphooxy)-L-threonine (MNXM759) + NAD(+) (MNXM8)
Mass and charge balanced.
Compounds:
- NADH (MNXM10; chebi:57945), C21H27N7O14P2, charge -2, SMILES NC(=O)C1=CN([C@@H]2O[C@H](COP(=O)([O-])OP(=O)([O-])OC[C@H]3O[C@@H](N4C=NC5=C4N=CN=C5N)[C@H](O)[C@@H]3O)[C@@H](O)[C@H]2O)C=CC1
- (2S)-2-amino-3-oxo-4-(phosphonatooxy)butanoate(3-) (MNXM1979; chebi:64178), C4H5NO7P, charge -3, SMILES N[C@H](C(=O)[O-])C(=O)COP(=O)([O-])[O-]
- H(+) (MNXM1; mnx:PROTON), H, charge 1, SMILES [H+]
- 4-(phosphooxy)-L-threonine (MNXM759; chebi:58452), C4H8NO7P, charge -2, SMILES [NH3+][C@H](C(=O)[O-])[C@H](O)COP(=O)([O-])[O-]
- NAD(+) (MNXM8; chebi:57540), C21H26N7O14P2, charge -1, SMILES NC(=O)C1=CC=C[N+]([C@@H]2O[C@H](COP(=O)([O-])OP(=O)([O-])OC[C@H]3O[C@@H](N4C=NC5=C4N=CN=C5N)[C@H](O)[C@@H]3O)[C@@H](O)[C@H]2O)=C1

The same reaction in each source database:
- KEGG: O-Phospho-4-hydroxy-L-threonine + NAD+ <=> 2-Amino-3-oxo-4-phosphonooxybutyrate + NADH + H+
- ModelSEED: NAD + 4-(Phosphonooxy)-threonine = NADH + H+ + 2-Amino-3-oxo-4-phosphonooxybutyrate
- ModelSEED: NAD + 4-(Phosphonooxy)-L-threonine = NADH + H+ + 2-Amino-3-oxo-4-phosphonooxybutyrate
- VMH: Nicotinamide adenine dinucleotide + O-Phospho-4-hydroxy-L-threonine => h + Nicotinamide adenine dinucleotide - reduced + 2-Amino-3-oxo-4-phosphonooxybutyrate

Names: NAD-dependent threonine 4-phosphate dehydrogenase; R05681; PdxA; 1.1.1.262-RXN.c; 4-(phosphohydroxy)-L-threonine dehydrogenase; 4-(phosphonooxy)-L-threonine:NAD+ oxidoreductase; 4-hydroxythreonine-4-phosphate dehydrogenase; 4-phosphonooxy-L-threonine:NAD+ oxidoreductase; L-threonine 4-phosphate dehydrogenase; NAD+-dependent threonine 4-phosphate dehydrogenase
EC numbers: 1.1.1.262 (4-hydroxythreonine-4-phosphate dehydrogenase)
Source identifiers: KEGG R05681, ModelSEED rxn03951, ModelSEED rxn16876, VMH PHTHRDH
MetaNetX MNXR109761
